Regulon: DVUA0143 regulon
Species: Desulfovibrio magneticus RS-1
Database: RegPrecise 3
Biological process: Nitrogen fixation
Regulator family: Fis
Regulator locus tag: DMR_26510
Regulog: DVUA0143 - Desulfovibrionales
Regulator type: Transcription factor
Regulation mode: activator
Size: 10 genes in 3 operons
Method: comparative genomics reconstruction; positions are relative to the first gene's start codon

Regulated operons:
Operon nifE-nifN-nifB
  Sites: CTACAATTCTGTCG at -148 (score 4.8); CGACAAATTTGTTT at -125 (score 4.7)
  nifE (DMR_17520): Nitrogenase FeMo-cofactor scaffold and assembly protein NifE
  nifN (DMR_17510): Nitrogenase FeMo-cofactor scaffold and assembly protein NifN
  nifB (DMR_17500): Nitrogenase FeMo-cofactor synthesis FeS core scaffold and assembly protein NifB
Operon nifH-DMR_20550-DMR_20540-nifD-nifK-DMR_20510
  Sites: CGACATTTATGTCG at -204 (score 5.1); GAACATTTTTGTCG at -191 (score 4.4); CAACAAAAATGTTT at -168 (score 4.2)
  nifH (DMR_20560): Nitrogenase (molybdenum-iron) reductase and maturation protein NifH
  DMR_20550: nitrogen regulatory protein P-II
  DMR_20540: nitrogen regulatory protein P-II
  nifD (DMR_20530): Nitrogenase (molybdenum-iron) alpha chain (EC 1.18.6.1)
  nifK (DMR_20520): Nitrogenase (molybdenum-iron) beta chain (EC 1.18.6.1)
  DMR_20510: ferredoxin, 2fe-2s
Operon DMR_11080
  Sites: CGACGCTTTTGTCG at -114 (score 4.6); CCACGATTTTGTCG at -93 (score 4.4); CGACAATATTGAAT at -49 (score 4.2)
  DMR_11080: hypothetical protein
